Cytochromes-c3-Oxidized (cpd26795) in ModelSEED biochemistry

formula C34H32FeN4O4R2S2, charge -1; SMILES *SC(C)C1=C(C)C2=[N+]3C1=Cc1c(C)c(CCC(=O)[O-])c4[n]1[Fe-]31[n]3c(c(C)c(C(C)S*)c3=C2)=CC2=[N+]1C(=C4)C(CCC(=O)[O-])=C2C

MetaCyc Cytochromes-c3-Oxidized

Consumed in:
- 2 H2 + Cytochromes-c3-Oxidized <=> 4 H+ + Cytochromes-c3-Reduced (rxn19361, EC 1.12.2.1)
- Sulfite + H2S + 2 Cytochromes-c3-Oxidized <=> H+ + H2S2O3 + 2 Cytochromes-c3-Reduced (rxn43243, EC 1.8.2.5)
- H2 + 2 Cytochromes-c3-Oxidized <=> 2 H+ + 2 Cytochromes-c3-Reduced (rxn43860, EC 1.12.2.1)